RHEA:31987: baruol synthase

Enzyme classification: EC 5.4.99.57, baruol synthase
Equation: (S)-2,3-epoxysqualene = baruol
Participants:
- (S)-2,3-epoxysqualene: CHEBI:15441; formula C30H50O, charge 0; SMILES CC(C)=CCC/C(C)=C/CC/C(C)=C/CC/C=C(\C)CC/C=C(\C)CC[C@@H]1OC1(C)C
- baruol: CHEBI:63712; formula C30H50O, charge 0; SMILES CC(C)=CCC[C@]1(C)CC[C@]2(C)[C@H]3CC=C4[C@@H](CC[C@H](O)C4(C)C)[C@]3(C)CC[C@@]2(C)C1
Reaction SMILES (left to right): CC(C)=CCC/C(C)=C/CC/C(C)=C/CC/C=C(\C)CC/C=C(\C)CC[C@@H]1OC1(C)C>>[H][C@]12C/C=C3/C(C)(C)[C@@H](O)CC[C@@]3([H])[C@]1(C)CC[C@@]1(C)C[C@](C)(CCC=C(C)C)CC[C@@]12C
Status: approved, chemically balanced.
Gene Ontology function: GO:0080011 baruol synthase activity
Cross-references: KEGG R09917; MetaCyc RXN-9685
Comment: Published in : Nunez, M.J., Lopez, M.R., Jimenez, I.A., Moujir, L.M., Ravelo, A.G., Bazzocchi, I.L. "First examples of tetracyclic triterpenoids with a D:B-friedobaccharane skeleton. A tentative biosynthetic route." Tetrahedron Letters. 45:7367-7370,2004.

Enzymes curated in Swiss-Prot (1 proteins, 1 organisms):
- Arabidopsis thaliana (Mouse-ear cress): BARS1, Baruol synthase (O23390; experimental; PMID:17705488)

Literature: PMID:17705488
